# 3alpha,7alpha-Dihydroxy-5beta-cholestanate
KEGG compound C04554
Also called: 3alpha,7alpha-Dihydroxy-5beta-cholestanoate

Properties:
- Formula: C27H46O4
- Exact mass: 434.3396
- Mol weight: 434.65

Reactions:
- 3alpha,7alpha-Dihydroxy-5beta-cholestan-26-al + NAD+ + H2O <=> 3alpha,7alpha-Dihydroxy-5beta-cholestanate + NADH + H+ (R04506, EC 1.2.1.3)
- ATP + 3alpha,7alpha-Dihydroxy-5beta-cholestanate + CoA <=> AMP + Diphosphate + 3alpha,7alpha-Dihydroxy-5beta-cholestanoyl-CoA (R04507, EC 6.2.1.28, 6.2.1.7)
- 3alpha,7alpha-Dihydroxy-5beta-cholestanate + ATP + CoA <=> (25R)-3alpha,7alpha-Dihydroxy-5beta-cholestanoyl-CoA + AMP + Diphosphate (R08738, EC 6.2.1.7)
- 3alpha,7alpha-Dihydroxy-5beta-cholestan-26-al + Oxygen + 2 H+ + 2 Reduced adrenal ferredoxin <=> 3alpha,7alpha-Dihydroxy-5beta-cholestanate + H2O + 2 Oxidized adrenal ferredoxin (R08760, EC 1.14.15.15)

Pathways:
- Primary bile acid biosynthesis (map00120)
- Metabolic pathways (map01100)

Modules:
- Bile acid biosynthesis, cholesterol => cholate/chenodeoxycholate (M00104)

Classification:
- Lipids > ST  Sterol lipids > ST04 Bile acids and derivatives > ST0403 C27 bile acids, alcohols, and derivatives

Cross-references:
- PubChem: 7159
- ChEBI: 16577 182016
- LIPIDMAPS: LMST04030066
- J-GLOBAL: J82.699E
